MNXR172173: alcohol dehydrogenase (nicotinoprotein)

Reaction: 3,4-dimethoxybenzaldehyde (MNXM2607) + 3-Phenylbutan-1-ol (MNXM819688) = (3,4-dimethoxyphenyl)methanol (MNXM730489) + 3-Phenylbutanal (MNXM819687)
Mass and charge balanced.
Compounds:
- 3,4-dimethoxybenzaldehyde (MNXM2607; chebi:17098), C9H10O3, charge 0, SMILES COC1=C(OC)C=C(C=O)C=C1
- 3-Phenylbutan-1-ol (MNXM819688; sabiorkM:30078), C10H14O, charge 0, SMILES CC(CCO)C1=CC=CC=C1
- (3,4-dimethoxyphenyl)methanol (MNXM730489; chebi:62150), C9H12O3, charge 0, SMILES COC1=C(OC)C=C(CO)C=C1
- 3-Phenylbutanal (MNXM819687; sabiorkM:30077), C10H12O, charge 0, SMILES CC(CC=O)C1=CC=CC=C1
EC numbers: 1.1.99.36 (alcohol dehydrogenase (nicotinoprotein))

The same reaction in each source database:
- SABIO-RK 14283: Veratryl alcohol + 3-Phenylbutanal = Veratraldehyde + 3-Phenylbutan-1-ol
